EC 2.7.2.1: acetate kinase (BRENDA) (part 1 of 4)
Reaction: ATP + acetate = ADP + acetyl phosphate
Class: Transferases > Transferring phosphorus-containing groups > Phosphotransferases with a carboxy group as acceptor
Synonyms: acetate kinase (phosphorylating), acetic kinase, acetokinase, ACK, ackA, AckA1, AckA2, ACKase, AK, ATP-ecoAK, ATP-specific AK, EAK, MM_0495, Sak, StAckA, urkinase
BRENDA pathways: acetate fermentation; butanoate fermentation; degradation of sugar alcohols; glycine metabolism; ornithine metabolism; purine metabolism; threonine metabolism
KEGG pathways: Butanoate metabolism; Glycerolipid metabolism; Methane metabolism; Microbial metabolism in diverse environments; Propanoate metabolism; Pyruvate metabolism; Taurine and hypotaurine metabolism
MetaCyc pathways: (S)-lactate fermentation to propanoate, acetate and hydrogen; (S)-propane-1,2-diol degradation; Bifidobacterium shunt; L-lysine fermentation to acetate and butanoate; L-threonine degradation I; acetate and ATP formation from acetyl-CoA I; acetylene degradation (anaerobic); ethanolamine utilization; gallate degradation III (anaerobic); glycerol degradation I; glycine degradation (reductive Stickland reaction); lactate fermentation to acetate, CO2 and hydrogen (Desulfovibrionales); methanogenesis from acetate; mixed acid fermentation; purine nucleobases degradation I (anaerobic); purine nucleobases degradation II (anaerobic); pyruvate fermentation to acetate II; pyruvate fermentation to acetate IV; pyruvate fermentation to butanoate; reductive glycine pathway of autotrophic CO2 fixation; superpathway of fermentation (Chlamydomonas reinhardtii)

Bock, A.K.; Glasemacher, J.; Schmidt, R.; Schonheit, P. Purification and characterization of two extremely thermostable enzymes, phosphate acetyltransferase and acetate kinase, from the hyperthermophilic eubacterium Thermotoga maritima (1999), J. Bacteriol., 181, 1861-1867.
Organisms: Thermotoga maritima
Natural substrates and products: ATP + acetate <=> ADP + acetyl phosphate
Substrates and products: ATP + propionate <=> ADP + propionyl phosphate; CTP + acetate <=> CDP + acetyl phosphate; GTP + acetate <=> GDP + acetyl phosphate; ITP + acetate <=> IDP + acetyl phosphate; butyrate, isobutyrate, valerate and isovalerate are no substrates; UTP + acetate <=> UDP + acetyl phosphate
Metals and ions: Ca2+; Co2+; Mg2+; Mn2+; Ni2+; Zn2+
KM: 0.44 mM for acetyl phosphate (pH 7.0, 50°C); 0.7 mM for ATP (pH 7.0, 50°C); 3 mM for ADP (pH 7.0, 50°C); 40 mM for acetate (pH 7.0, 50°C)
Subunits: dimer (2 * 44000, alpha2 homodimer, SDS-PAGE)
Molecular weight: 44000 Da (2 * 44000, alpha2 homodimer, SDS-PAGE); 90000 Da (gel filtration)
pH optimum: 7
pH range: 6-8.5 (about 50% activity in this range)
Temperature optimum: 90 °C
Temperature range: 40-100 °C (activity increases rapidly above 55°C, enzyme does not lose activity at 80°C upon incubation for 180 min)
Thermal stability: 55-100 °C (almost complete loss about 90% is observed after incubation at 100°C for about 60 min, enzyme does not lose activity upon incubation for 3 h at 100°C in presence of 1 M (NH4)2SO4)
Stability: stabilized against heat inactivation by salts, most effective (NH4)2SO4
Storage: -20°C, can be stored in 20 mM Tris-HCl, pH 8.0, 2.0 mM MgCl2, 0.32 M NaCl, supplemented with 10% glycerol, without significant loss of activity for several weeks
Oxidation stability: not sensitive to oxygen

Rose, I.A. Acetate kinase (1962), The Enzymes, 2nd. Ed. (Boyer, P. D. , Lardy, H. , Myrbaeck, K. , eds. ), 6, 115-118.
Organisms: Escherichia coli, Lactobacillus delbrueckii, Streptococcus pyogenes
Natural substrates and products: ATP + acetate <=> ADP + acetyl phosphate [Streptococcus pyogenes, Lactobacillus delbrueckii]; ATP + acetate <=> ADP + acetyl phosphate (acetate kinase/phosphotransacetylase, major role of this two-enzyme sequence is to provide acetyl coenzyme A which may participate in fatty acid synthesis, citrate formation and subsequent oxidation) [Escherichia coli]
Substrates and products: ATP + acetate <=> ADP + acetyl phosphate [Escherichia coli]; ATP + propionate <=> ADP + propionyl phosphate (one-tenth of the rate shown with acetate) [Escherichia coli]; ITP + acetate <=> IDP + acetyl phosphate [Escherichia coli]; formate, butyrate and various holo and hydroxy derivatives of acetate and propionate are not phosphorylated [Escherichia coli]
Metals and ions: Mg2+ (absolute requirement at pH 7.4) [Escherichia coli]
Inhibitors (-): HgCl2 [Escherichia coli]; Iodosobenzoate [Escherichia coli]; p-mercuribenzoate [Escherichia coli]
KM: 1.5 mM for ADP (pH 7.4) [Escherichia coli]; 5 mM for acetyl phosphate (pH 7.4) [Escherichia coli]; 90 mM for acetate (pH 7.4) [Streptococcus pyogenes]; 300 mM for acetate (pH 7.4) [Escherichia coli]
Specific activity: 282 µmol/min/mg [Streptococcus pyogenes]
pH optimum: 7.5 [Escherichia coli]
pH stability: 6.5-7.8 (enzyme undergoes irreversible inactivation outside this range) [Escherichia coli]
Stability: stabilized during storage by L-cysteine [Escherichia coli]

Anthony, R.S.; Spector, L.B. Exchange reactions catalyzed by acetate kinase (1971), J. Biol. Chem., 246, 6129-6135.
Organisms: Escherichia coli
Natural substrates and products: ATP + acetate <=> ADP + acetyl phosphate
Metals and ions: Mg2+
pH optimum: 6.4
pH range: 4.5-11.5
pH stability: 6 (irreversible inactivated below)
Storage: 0°C, even mild chilling overnight disrupts the protein conformation

Janson, C.A.; Cleland, W.W. The inhibition of acetate, pyruvate, and 3-phosphogylcerate kinases by chromium adenosine triphosphate (1974), J. Biol. Chem., 249, 2567-2571.
Organisms: Escherichia coli
Metals and ions: Mg2+
Inhibitors (-): acetyl phosphate (product inhibition is noncompetitive versus both acetate and ATP); CrATP

Janson, C.A.; Cleland, W.W. The specificity of chromium nucleotides as inhibitors of selected kinases (1974), J. Biol. Chem., 249, 2572-2574.
Organisms: Escherichia coli
Metals and ions: Mg2+
Inhibitors (-): CrGTP

Schaupp, A.; Ljungdahl, L.G. Purification and properties of acetate kinase from Clostridium thermoaceticum (1974), Arch. Microbiol., 100, 121-129.
Organisms: Moorella thermoacetica
Natural substrates and products: ATP + acetate <=> ADP + acetyl phosphate
KM: 135 mM for acetate
Molecular weight: 60000 Da (gel filtration)
Temperature optimum: 60 °C

Bowman, C.M.; Valdez, R.O.; Nishimura, J.S. Acetate kinase from Veillonella alcalescens. Regulation of enzyme activity by succinate and substrates (1976), J. Biol. Chem., 251, 3117-3121.
Organisms: Veillonella parvula
Natural substrates and products: ATP + acetate <=> ADP + acetyl phosphate
Substrates and products: ATP + propionate <=> ADP + propionyl phosphate
Activators (+): succinate (heterotropic allosteric effector, necessary for enzymatic activity in both directions)
KM: 1.1 mM for ADP (pH 7.3, 37°C, 1.0 M succinate); 1.3 mM for ADP (pH 7.3, 37°C, 0.2 M succinate); 3.3 mM for acetyl phosphate (pH 7.3, 37°C, 2.0 M succinate); 5 mM for acetyl phosphate (pH 7.3, 37°C, 0.2 M succinate); 9 mM for ATP (pH 7.3, 37°C, 50 M succinate); 10 mM for ATP (pH 7.3, 37°C, 5.0 M succinate); 100 mM for acetate (pH 7.3, 37°C, 50 M succinate); 170 mM for acetate (pH 7.3, 37°C, 5.0 M succinate); 300 mM for propionate (pH 7.3, 37°C, 50 M succinate); 1000 mM for propionate (pH 7.3, 37°C, 5.0 M succinate)
Specific activity: 375-500 µmol/min/mg
Subunits: dimer (2 * 44000, SDS-PAGE)
Molecular weight: 44000 Da (2 * 44000, SDS-PAGE); 87000 Da (gel filtration)

Nakajima, H.; Suzuki, K.; Imahori, K. Purification and properties of acetate kinase from Bacillus stearothermophilus (1978), J. Biochem., 84, 193-203.
Organisms: Geobacillus stearothermophilus, Geobacillus stearothermophilus NCA 1503
Protein: NCA 1503 [Geobacillus stearothermophilus, Geobacillus stearothermophilus NCA 1503]
Natural substrates and products: ATP + acetate <=> ADP + acetyl phosphate [Geobacillus stearothermophilus, Geobacillus stearothermophilus NCA 1503]
Substrates and products: ATP + propionate <=> ADP + propionyl phosphate [Geobacillus stearothermophilus]; CTP + acetate <=> CDP + acetyl phosphate [Geobacillus stearothermophilus, Geobacillus stearothermophilus NCA 1503]; GTP + acetate <=> GDP + acetyl phosphate [Geobacillus stearothermophilus, Geobacillus stearothermophilus NCA 1503]; formate is no substrate [Geobacillus stearothermophilus, Geobacillus stearothermophilus NCA 1503]; UTP + acetate <=> UDP + acetyl phosphate [Geobacillus stearothermophilus, Geobacillus stearothermophilus NCA 1503]
Metals and ions: Ca2+ [Geobacillus stearothermophilus]; Co2+ [Geobacillus stearothermophilus]; Mg2+ [Geobacillus stearothermophilus]; Mn2+ [Geobacillus stearothermophilus]; Ni2+ [Geobacillus stearothermophilus]; Zn2+ [Geobacillus stearothermophilus]
Inhibitors (-): 2,4,6-Trinitrobenzene sulfonic acid [Geobacillus stearothermophilus]; not inactivated by 5,5'-dithiobis(2-nitrobenzoic acid), tetranitromethane or 2-hydroxy-3-nitro-benzyl bromide [Geobacillus stearothermophilus]
Specific activity: 1.71 µmol/min/mg [Geobacillus stearothermophilus]
Subunits: tetramer (4 * 43000, SDS-PAGE) [Geobacillus stearothermophilus]
Molecular weight: 43000 Da (4 * 43000, SDS-PAGE) [Geobacillus stearothermophilus]; 160000 Da (gel filtration) [Geobacillus stearothermophilus]; 170000 Da (sedimentation analysis) [Geobacillus stearothermophilus]
pH optimum: 7.3 [Geobacillus stearothermophilus]
pH range: 6-9.5 [Geobacillus stearothermophilus]
pH stability: 6-11 (rather stable at alkaline pH but rapidly inactivated at acidic pH lower than 6.0, about 40% loss of activity at pH 11.0) [Geobacillus stearothermophilus]
Thermal stability: 65 °C (quite stable up to) [Geobacillus stearothermophilus]
Stability: ATP or ADP protects the enzyme from inactivation [Geobacillus stearothermophilus]
Oxidation stability: sensitive to light oxidation [Geobacillus stearothermophilus]

Yoshimura, F. Purification and characterization of acetate kinase from Veillonella alcalescens ATCC 17748 (1978), Arch. Biochem. Biophys., 189, 424-432.
Organisms: Veillonella parvula
Protein: ATCC 17748
Natural substrates and products: ATP + acetate <=> ADP + acetyl phosphate
Substrates and products: ATP + propionate <=> ADP + propionyl phosphate; GTP + acetate <=> GDP + acetyl phosphate; ITP + acetate <=> IDP + acetyl phosphate; enzyme does not react with malate, maleate, bicarbonate, butyrate, tartrate, citrate, formate or succinate
Metals and ions: Ca2+; Co2+ (can replace Mg2+); Mg2+; Mn2+; Pb2+
Activators (+): succinate is unnecessary for the activity of this enzyme
Inhibitors (-): acetyl phosphate; ADP; HgCl2; iodoacetamide; N-ethylmaleimide; p-chloromercuribenzoate; phosphate; potassium hydroxylamine; sodium hydroxylamine
KM: 0.3 mM for ADP (pH 7.4, 37°C); 1.2 mM for acetyl phosphate (pH 7.4, 37°C); 2 mM for ATP (pH 7.4, 37°C); 30 mM for acetate (pH 7.4, 37°C)
Specific activity: 948 µmol/min/mg
Subunits: dimer (2 * 43000, SDS-PAGE)
Molecular weight: 43000 Da (2 * 43000, SDS-PAGE); 66000 Da (gel filtration)
pH optimum: 7.2-10
pH stability: 7.4-8 (stable in buffers of pH 7.4 and 8.0, unstable under preincubation at pH 5.5)
Thermal stability: 50-70 °C (with treatment at 50°C for 20 min 73% enzyme activity retained, treatment by heat at 60°C for 5 min results in 60% loss of activity, 70°C for 5 min results in complete loss of activity)
Storage: -18°C, buffer containing 0.25 M sucrose, 40% of initial enzyme activity is lost within 2 months; -45°C, buffer containing 0.25 M sucrose, seems to be more stable than at -18°C

Griffith, M.J.; Nishimura, J.S. Acetate kinase from Veillonella alcalescens. Purification and physical properties (1979), J. Biol. Chem., 254, 442-446.
Organisms: Veillonella parvula
Natural substrates and products: ATP + acetate <=> ADP + acetyl phosphate
Activators (+): succinate
Inhibitors (-): 5,5'-dithiobis(2-nitrobenzoic acid); iodoacetamide; iodoacetate; N-ethylmaleimide; p-mercuribenzoate
Specific activity: 355 µmol/min/mg
Subunits: dimer (2 * 42000, homodimer, SDS-PAGE)
Molecular weight: 42000 Da (2 * 42000, homodimer, SDS-PAGE); 88000 Da (gel filtration)
pH optimum: 8.3-9

Griffith, M.J.; Nishimura, J.S. Acetate kinase from Veillonella alcalescens. Regulation by succinate and substrates (1979), J. Biol. Chem., 254, 6698-6702.
Organisms: Veillonella parvula
Natural substrates and products: ATP + acetate <=> ADP + acetyl phosphate
Activators (+): succinate
Inhibitors (-): Bromoacetate; iodoacetate
KM: 1.3 mM for ADP (pH 7.3, 37°C); 6 mM for ATP (pH 7.3, 37°C); 7 mM for acetyl phosphate (pH 7.3, 37°C); 800 mM for acetate (pH 7.3, 37°C)
pH range: 6-9

Kahane, I.; Muhlrad, A. Purification and properties of acetate kinase from Acholeplasma laidlawii (1979), J. Bacteriol., 137, 764-772.
Organisms: Acholeplasma laidlawii, Acholeplasma laidlawii oral
Protein: oral strain [Acholeplasma laidlawii, Acholeplasma laidlawii oral]
Natural substrates and products: ATP + acetate <=> ADP + acetyl phosphate [Acholeplasma laidlawii, Acholeplasma laidlawii oral]
Substrates and products: ATP + propionate <=> ADP + propionyl phosphate [Acholeplasma laidlawii]; CTP + acetate <=> CDP + acetyl phosphate [Acholeplasma laidlawii, Acholeplasma laidlawii oral]; GTP + acetate <=> GDP + acetyl phosphate [Acholeplasma laidlawii, Acholeplasma laidlawii oral]; ITP + acetate <=> IDP + acetyl phosphate [Acholeplasma laidlawii, Acholeplasma laidlawii oral]; UTP is no phosphate donor, lactate, succinate, maleate formate and bicarbonate are not acceptors [Acholeplasma laidlawii, Acholeplasma laidlawii oral]
Metals and ions: Mg2+ [Acholeplasma laidlawii]
Inhibitors (-): acetyl phosphate [Acholeplasma laidlawii]; ADP [Acholeplasma laidlawii]; HgCl2 [Acholeplasma laidlawii]; K+ [Acholeplasma laidlawii]; not inactivated by N-ethylmaleimide [Acholeplasma laidlawii]; Na+ [Acholeplasma laidlawii]
KM: 0.1 mM for acetyl phosphate (pH 7.4, 25°C) [Acholeplasma laidlawii]; 0.2 mM for acetyl phosphate (pH 7.4, 25°C, 0.5 M NaCl) [Acholeplasma laidlawii]; 0.24 mM for ADP (pH 7.4, 25°C) [Acholeplasma laidlawii]; 0.3 mM for ATP (pH 7.4, 25°C) [Acholeplasma laidlawii]; 1.53 mM for ADP (pH 7.4, 25°C, 0.5 M NaCl) [Acholeplasma laidlawii]; 38.5 mM for acetate (pH 7.4, 25°C) [Acholeplasma laidlawii]
kcat: 177 s-1 for ADP (pH 7.4, 25°C, 0.5 M NaCl) [Acholeplasma laidlawii]; 268 s-1 for ATP (pH 7.4, 25°C) [Acholeplasma laidlawii]; 318 s-1 for ADP (pH 7.4, 25°C, 0.5 M NaCl) [Acholeplasma laidlawii]; 875 s-1 for acetyl phosphate (pH 7.4, 25°C) [Acholeplasma laidlawii]; 1000 s-1 for ADP (pH 7.4, 25°C) [Acholeplasma laidlawii]
Specific activity: 205.9 µmol/min/mg [Acholeplasma laidlawii]
Subunits: dimer (2 * 51000, SDS-PAGE) [Acholeplasma laidlawii]
Molecular weight: 11900 Da (gel filtration, Sephadex G200) [Acholeplasma laidlawii]; 51000 Da (2 * 51000, SDS-PAGE) [Acholeplasma laidlawii]; 64000 Da (sucrose density gradient ultracentrifugation, 0.5 M NaCl) [Acholeplasma laidlawii]; 71000 Da (gel filtration, Sephadex G200, 0.5 M NaCl) [Acholeplasma laidlawii]; 130000 Da (sucrose density gradient ultracentrifugation) [Acholeplasma laidlawii]
Stability: almost no decrease in activity after several freezing and thawing cycles [Acholeplasma laidlawii]
Storage: -20°C, almost no decrease in activity within 1 year of storage [Acholeplasma laidlawii]

Wong, S.S.; Wong, L.J.C. Inactivation of Escherichia coli acetate kinase by N-ethylmaleimide. Protection by substrates and products (1980), Biochim. Biophys. Acta, 615, 121-131.
Organisms: Escherichia coli
Natural substrates and products: ATP + acetate <=> ADP + acetyl phosphate
Inhibitors (-): HgCl2; N-ethylmaleimide; p-chloromercuribenzoate
Stability: ATP, ADP and AMP protects against inactivation by N-ethylmaleimide

Nishimura, J.S.; Griffith, M.J. Acetate kinase from Veilonella alcalescens (1981), Methods Enzymol., 71, 311-316.
Organisms: Veillonella parvula, Veillonella parvula 221 / ATCC 17745
Natural substrates and products: ATP + acetate <=> ADP + acetyl phosphate [Veillonella parvula, Veillonella parvula 221 / ATCC 17745]
Substrates and products: ATP + propionate <=> ADP + propionyl phosphate [Veillonella parvula, Veillonella parvula 221 / ATCC 17745]; GTP + acetate <=> GDP + acetyl phosphate [Veillonella parvula, Veillonella parvula 221 / ATCC 17745]; ITP + acetate <=> IDP + acetyl phosphate [Veillonella parvula, Veillonella parvula 221 / ATCC 17745]; TTP + acetate <=> TDP + acetyl phosphate [Veillonella parvula, Veillonella parvula 221 / ATCC 17745]
Metals and ions: Ca2+ (can replace Mg2+, but less effectively) [Veillonella parvula]; Co2+ (can replace Mg2+) [Veillonella parvula]; Mg2+ [Veillonella parvula]
Activators (+): succinate (heterotropically stimulated by) [Veillonella parvula]
Specific activity: 355 µmol/min/mg [Veillonella parvula]
Subunits: dimer (2 * 42000, homodimer, SDS-PAGE) [Veillonella parvula]
Molecular weight: 42000 Da (2 * 42000, homodimer, SDS-PAGE) [Veillonella parvula]; 88000 Da (gel filtration) [Veillonella parvula]
Storage: 4°C, 100 mM KCl, 50 mM disodium succinate, 20 mM TEA, pH 8.3, stable for at least 4 weeks [Veillonella parvula]

Harwood, C.S.; Canale-Parola, E. Properties of acetate kinase isozymes and a branched-chain fatty acid kinase from a spirochete (1982), J. Bacteriol., 152, 246-254.
Organisms: Spirochaeta sp., Spirochaeta sp. MA-2
Natural substrates and products: ATP + acetate <=> ADP + acetyl phosphate [Spirochaeta sp., Spirochaeta sp. MA-2]
Substrates and products: ATP + propionate <=> ADP + propionyl phosphate [Spirochaeta sp.]; CTP + acetate <=> CDP + acetyl phosphate [Spirochaeta sp., Spirochaeta sp. MA-2]; GTP + acetate <=> GDP + acetyl phosphate [Spirochaeta sp., Spirochaeta sp. MA-2]; ITP + acetate <=> IDP + acetyl phosphate [Spirochaeta sp., Spirochaeta sp. MA-2]; isobutyrate, isovalerate, 2-methylbutyrate, butyrate and valerate are no substrates [Spirochaeta sp., Spirochaeta sp. MA-2]; UTP + acetate <=> UDP + acetyl phosphate [Spirochaeta sp.]
Metals and ions: Ca2+ (isoenzyme I) [Spirochaeta sp.]; Co2+ [Spirochaeta sp.]; Cu2+ [Spirochaeta sp.]; Mg2+ [Spirochaeta sp.]; Mn2+ [Spirochaeta sp.]; Zn2+ [Spirochaeta sp.]
KM: 3.7 mM for ATP (pH 7.5, 30°C, isoenzyme II) [Spirochaeta sp.]; 3.8 mM for ATP (pH 7.5, 30°C, isoenzyme I) [Spirochaeta sp.]; 11.7 mM for acetate (pH 7.5, 30°C, isoenzyme I) [Spirochaeta sp.]; 38.5 mM for acetate (pH 7.5, 30°C, isoenzyme II) [Spirochaeta sp.]; 40 mM for propionate (pH 7.5, 30°C, isoenzyme I) [Spirochaeta sp.]; 133 mM for propionate (pH 7.5, 30°C, isoenzyme II) [Spirochaeta sp.]
Molecular weight: 110000 Da (sucrose density gradient centrifugation, isoenzyme I and II) [Spirochaeta sp.]; 125000 Da (gel filtration, isoenzyme I and II) [Spirochaeta sp.]

Suzuki, K.; Nakajima, H.; Imahori, K. Acetate kinase from Bacillus stearothermophilus (1982), Methods Enzymol., 90, 179-185.
Organisms: Geobacillus stearothermophilus, Geobacillus stearothermophilus NCA 1503
Protein: NCA 1503 [Geobacillus stearothermophilus, Geobacillus stearothermophilus NCA 1503]
Natural substrates and products: ATP + acetate <=> ADP + acetyl phosphate (function in the metabolism of pyruvate or synthesis of acetyl-CoA coupling with phosphoacetyltransacetylase) [Geobacillus stearothermophilus, Geobacillus stearothermophilus NCA 1503]
Substrates and products: ATP + acetate <=> ADP + acetyl phosphate [Geobacillus stearothermophilus, Geobacillus stearothermophilus NCA 1503]; ATP + propionate <=> ADP + propionyl phosphate (poor acceptor, 5% relative to acetate at 500 mM) [Geobacillus stearothermophilus, Geobacillus stearothermophilus NCA 1503]; GTP + acetate <=> GDP + acetyl phosphate [Geobacillus stearothermophilus, Geobacillus stearothermophilus NCA 1503]; UTP and CTP are active only partially [Geobacillus stearothermophilus, Geobacillus stearothermophilus NCA 1503]
Metals and ions: Mg2+ [Geobacillus stearothermophilus]; Mn2+ [Geobacillus stearothermophilus]; Co2+, Ca2+, Cd2+ and Zn2+ can replace Mg2+ or Mn2+ only partially [Geobacillus stearothermophilus]
Activators (+): alpha-glycerophosphate [Geobacillus stearothermophilus]; D-fructose 1,6-bisphosphate (activates formation of ADP) [Geobacillus stearothermophilus]; D-Glucose 1,6-bisphosphate [Geobacillus stearothermophilus]
Specific activity: 1530 µmol/min/mg [Geobacillus stearothermophilus]
Subunits: tetramer (4 * 43000, SDS-PAGE) [Geobacillus stearothermophilus]
Molecular weight: 43000 Da (4 * 43000, SDS-PAGE) [Geobacillus stearothermophilus]; 160000-170000 Da (gel filtration) [Geobacillus stearothermophilus]
pH optimum: 7.3 [Geobacillus stearothermophilus]
pH stability: 7-8 (stable, rapid inactivation at pH values lower than 6.0, rather stable at alkaline pH) [Geobacillus stearothermophilus]
Thermal stability: 65 °C (quite heat stable) [Geobacillus stearothermophilus]

Ichikawa, Y.; Mori, N.; Miki, S.; Hosoi, N.; Kitamoto, Y. Purification and properties of acetate kinase from propionibacterium freudenreichii (1985), J. Ferment. Technol., 63, 143-149.
Organisms: Propionibacterium freudenreichii
Protein: IFO 12424
Natural substrates and products: ATP + acetate <=> ADP + acetyl phosphate
Substrates and products: ATP + propionate <=> ADP + propionyl phosphate; GTP + acetate <=> GDP + acetyl phosphate; not active toward formate, butyrate, valerate and succinate; UTP + acetate <=> UDP + acetyl phosphate
Metals and ions: Ca2+; Co2+; Mg2+; Mn2+; no activity with Cu2+, Ni2+, Hg2+, Ba2+ or Fe2+; Zn2+
KM: 0.14 mM for Propionyl phosphate (pH 7.5, 30°C); 0.2 mM for ADP (pH 7.5, 30°C); 0.22 mM for ATP (pH 7.5, 30°C); 0.44 mM for acetyl phosphate (pH 7.5, 30°C); 63.3 mM for propionate (pH 7.5, 30°C); 80.9 mM for acetate (pH 7.5, 30°C)
Specific activity: 2.4 µmol/min/mg
Subunits: hexamer (6 * 41000, SDS-PAGE)
Molecular weight: 41000 Da (6 * 41000, SDS-PAGE); 240000 Da (gel filtration)
pH optimum: 7-8; 7.5
pH range: 7-8 (most active between)
Temperature optimum: 55 °C
pH stability: 5.5-8.5 (stable in this range)
Thermal stability: 35-60 °C (84% remaining activity at 35°C, 49% at 45°C, almost zero at 60°C)

Fox, D.K.; Roseman, S. Isolation and characterization of homogeneous acetate kinase from Salmonella typhimurium and Escherichia coli (1986), J. Biol. Chem., 261, 13487-13497.
Organisms: Escherichia coli, Salmonella enterica subsp. enterica serovar Typhimurium
Protein: K235, 1100 thi- [Escherichia coli]; LT2, wild-type [Salmonella enterica subsp. enterica serovar Typhimurium]
Natural substrates and products: ATP + acetate <=> ADP + acetyl phosphate [Salmonella enterica subsp. enterica serovar Typhimurium, Escherichia coli]
Substrates and products: GTP + acetate <=> GDP + acetyl phosphate [Escherichia coli]; ITP + acetate <=> IDP + acetyl phosphate [Salmonella enterica subsp. enterica serovar Typhimurium, Escherichia coli]; neither propionic acid nor butyric acid are active as substrates [Salmonella enterica subsp. enterica serovar Typhimurium, Escherichia coli]
Inhibitors (-): Li+ [Escherichia coli, Salmonella enterica subsp. enterica serovar Typhimurium]; Na+ [Escherichia coli, Salmonella enterica subsp. enterica serovar Typhimurium]; propionic acid (competitive inhibitor with respect to acetate) [Escherichia coli]; propionic acid [Salmonella enterica subsp. enterica serovar Typhimurium]
KM: 0.07 mM for ATP [Salmonella enterica subsp. enterica serovar Typhimurium]; 0.07 mM for ATP (pH 7.9, 37°C) [Escherichia coli]; 0.16 mM for acetyl phosphate [Salmonella enterica subsp. enterica serovar Typhimurium]; 0.16 mM for acetyl phosphate (pH 7.9, 37°C) [Escherichia coli]; 0.5 mM for ADP (pH 7.9, 37°C) [Salmonella enterica subsp. enterica serovar Typhimurium, Escherichia coli]; 0.78 mM for ITP (pH 7.9, 37°C) [Escherichia coli]; 0.94 mM for ATP (pH 7.9, 37°C) [Escherichia coli]; 1.1 mM for GTP (pH 7.9, 37°C) [Escherichia coli]; 7 mM for acetate (pH 7.9, 37°C) [Salmonella enterica subsp. enterica serovar Typhimurium, Escherichia coli]
Subunits: dimer (2 * 40000, SDS-PAGE) [Escherichia coli]; dimer (2 * 41200, SDS-PAGE) [Salmonella enterica subsp. enterica serovar Typhimurium]
Molecular weight: 40000 Da (2 * 40000, SDS-PAGE) [Escherichia coli]; 41200 Da (2 * 41200, SDS-PAGE) [Salmonella enterica subsp. enterica serovar Typhimurium]; 68000 Da (gel filtration) [Salmonella enterica subsp. enterica serovar Typhimurium]; 70000 Da (gel filtration) [Escherichia coli]
pH optimum: 7.5 [Salmonella enterica subsp. enterica serovar Typhimurium, Escherichia coli]
Stability: destroyed by repeated freezing and thawing [Salmonella enterica subsp. enterica serovar Typhimurium, Escherichia coli]
Storage: -20°C, relatively stable to storage when frozen, remains active for at least 1 year [Escherichia coli]
Purification: partial [Escherichia coli]

Vigenschow, H.; Schwarm, H.M.; Knobloch, K. Purification and properties of an acetate kinase from Rhodopseudomonas palustris (1986), Biol. Chem. Hoppe-Seyler, 367, 951-956.
Organisms: Rhodopseudomonas palustris
Natural substrates and products: ATP + acetate <=> ADP + acetyl phosphate
Substrates and products: ATP + butyrate <=> ADP + butyryl phosphate; ATP + isobutyrate <=> ADP + isobutyryl phosphate; ATP + propionate <=> ADP + propionyl phosphate; CTP + acetate -> CDP + acetyl phosphate; GTP + acetate -> GDP + acetyl phosphate; ITP + acetate -> IDP + acetyl phosphate; UTP + acetate -> UDP + acetyl phosphate
Metals and ions: Mg2+ (absolute requirement); Mn2+
KM: 0.0026 mM for acetyl phosphate (carried out at various temperatures); 0.087 mM for ADP (carried out at various temperatures); 1.1 mM for ATP (carried out at various temperatures); 1.3 mM for UTP (carried out at various temperatures); 1.9 mM for CTP (carried out at various temperatures); 3.7 mM for ITP (carried out at various temperatures); 5.7 mM for GTP (carried out at various temperatures); 40 mM for acetate (carried out at various temperatures); 150 mM for propionate (carried out at various temperatures); 200 mM for Butyrate (carried out at various temperatures); 420 mM for isobuytyrate (carried out at various temperatures)
Specific activity: 3.16 µmol/min/mg
Subunits: monomer (1 * 45000, SDS-PAGE)
Molecular weight: 45000 Da (1 * 45000, SDS-PAGE); 46500 Da (gel filtration); 47000 Da (gel filtration); 48000 Da (gel filtration)
pH optimum: 6.5-7.1
pI: 4.9
Thermal stability: 60 °C (10 min incubation causes a loss in activity of 50%)
Storage: -24°C, can be stored for several months with only a negligible loss in activity; 0-4°C, can be stored for some days with only a negligible loss in activity

Aceti, D.J.; Ferry, J.G. Purification and characterization of acetate kinase from acetate-grown Methanosarcina thermophila (1988), J. Biol. Chem., 249, 15444-15448.
Organisms: Methanosarcina thermophila
Natural substrates and products: ATP + acetate <=> ADP + acetyl phosphate (function in the initial activation of acetate for conversion to methane and CO2)
Substrates and products: ATP + acetate <=> ADP + acetyl phosphate; ATP + propionate <=> ADP + propionyl phosphate; CTP + acetate <=> CDP + acetyl phosphate; GTP + acetate <=> GDP + acetyl phosphate; ITP + acetate <=> IDP + acetyl phosphate; formate is no substrate; TTP + acetate <=> TDP + acetyl phosphate
Metals and ions: Ca2+; Co2+; Mn2+; no activity with Cu2+, Ni2+ or Zn2+
KM: 2.8 mM for ATP (pH 7.3, 37°C); 22 mM for acetate (pH 7.3, 37°C)
Specific activity: 656 µmol/min/mg
Localisation: cytoplasm
Subunits: dimer (2 * 53000, alpha2 homodimer)
Molecular weight: 53000 Da (2 * 53000, alpha2 homodimer); 94000 Da (gel filtration)
pH optimum: 7-7.4
pH range: 5.5-9 (about 35% of maximum activity at pH 5.5 and 9.0)
Temperature range: 30-70 °C
pI: 4.7-4.8
Thermal stability: 70 °C (stable to heating for 15 min, but rapidly inactivated at higher temperatures)
Stability: all 4 substrates of the forward and reverse reaction protect the enzyme from inactivation by diethyldicarbonate; unaffected by repeated freezing and thawing
Storage: -196°C, stable for at least 4 months in liquid nitrogen
Oxidation stability: stable to O2

Kim, Y.S.; Park, C. Inactivation of Acinetobacter calcoaceticus acetate kinase by diethylpyrocarbonate (1988), Biochim. Biophys. Acta, 956, 103-109.
Organisms: Acinetobacter calcoaceticus
Natural substrates and products: ATP + acetate <=> ADP + acetyl phosphate
Inhibitors (-): diethyldicarbonate; 5,5'-dithiobis(2-nitrobenzoic acid), p-chloromercuriphenylsulfonate, N-ethylmaleimide and phenylglyoxal does not affect the enzyme activity
Stability: ATP and acetate protects against inactivation

Mannens, G.; Slegers, G.; Claeys, A. Purification and immobilization of acetate kinase from Desulfovibrio vulgaris (1988), Biotechnol. Lett., 10, 563-568.
Organisms: Desulfovibrio vulgaris
Protein: subsp. vulgaris, DSM 644, NCIB strain 8303
Natural substrates and products: ATP + acetate <=> ADP + acetyl phosphate
Specific activity: 24 µmol/min/mg

Diez-Gonzalez, F.; Russell, J.B.; Hunter, J.B. The acetate kinase of Clostridium acetobutylicum strain P262 (1996), Arch. Microbiol., 166, 418-420.
Organisms: Clostridium acetobutylicum, Clostridium acetobutylicum P262
Protein: P262 [Clostridium acetobutylicum, Clostridium acetobutylicum P262]
Substrates and products: ATP + propionate <=> ADP + propionyl phosphate (40% lower kinase activity than acetate) [Clostridium acetobutylicum, Clostridium acetobutylicum P262]; butyrate is no substrate [Clostridium acetobutylicum, Clostridium acetobutylicum P262]
Metals and ions: Mg2+ (strict requirement) [Clostridium acetobutylicum]; Mn2+ [Clostridium acetobutylicum]
Inhibitors (-): iodoacetate and iodoacetamide does not inhibit [Clostridium acetobutylicum]
KM: 2.5 mM for ATP (pH 7.0, 36°C) [Clostridium acetobutylicum]; 6 mM for ADP (pH 7.0, 36°C) [Clostridium acetobutylicum]; 160 mM for acetate (pH 7.0, 36°C) [Clostridium acetobutylicum]
kcat: 238 s-1 for ATP (pH 7.0, 36°C) [Clostridium acetobutylicum]; 280 s-1 for acetate (pH 7.0, 36°C) [Clostridium acetobutylicum]; 532 s-1 for ADP (pH 7.0, 36°C) [Clostridium acetobutylicum]; 700 s-1 for acetyl phosphate (pH 7.0, 36°C) [Clostridium acetobutylicum]
Specific activity: 27.7 µmol/min/mg [Clostridium acetobutylicum]
Subunits: dimer (2 * 42000, SDS-PAGE) [Clostridium acetobutylicum]
Molecular weight: 42000 Da (2 * 42000, SDS-PAGE) [Clostridium acetobutylicum]; 78000 Da (gel filtration) [Clostridium acetobutylicum]
pH optimum: 8 (30% activity still observed at pH 5.5) [Clostridium acetobutylicum]

Buss, K.A.; Ingram-Smith, C.; Ferry, J.G.; Sanders, D.A.; Hasson, M.S. Crystallization of acetate kinase from Methanosarcina thermophila and prediction of its fold (1997), Protein Sci., 6, 2659-2662.
Organisms: Methanosarcina thermophila
Crystal structure: space group C2, unit cell dimensions a = 181 A, b = 67 A, c = 83 A, beta 103 degrees

Winzer, K.; Lorenz, K.; Duerre, P. Acetate kinase from Clostridium acetobutylicum: a highly specific enzyme that is actively transcribed during acidogenesis and solventogenesis (1997), Microbiology, 143, 3279-3286.
Organisms: Clostridium acetobutylicum
Protein: DSM 1731 and DSM 792
Natural substrates and products: ATP + acetate <=> ADP + acetyl phosphate
Substrates and products: ATP + propionate <=> ADP + propionyl phosphate; CTP + acetate <=> CDP + acetyl phosphate; GTP + acetate <=> GDP + acetyl phosphate; ITP + acetate <=> IDP + acetyl phosphate; formate and butyrate are no substrates; UTP + acetate <=> UDP + acetyl phosphate
Metals and ions: Ca2+; Co2+; Mn2+; no activity with Zn2+
Inhibitors (-): HgCl2; p-hydroxymercuribenzoate
KM: 0.37 mM for ATP (pH 7.3, 30°C); 0.58 mM for acetyl phosphate (pH 7.3, 30°C); 0.71 mM for ADP (pH 7.3, 30°C); 73 mM for acetate (pH 7.3, 30°C)
Specific activity: 1087 µmol/min/mg
Subunits: dimer (2 * 43000, SDS-PAGE)
Molecular weight: 43000 Da (2 * 43000, SDS-PAGE); 87000-94000 Da (gel filtration, native gel electrophoresis); 89000 Da (native PAGE)
Cloning: DNA fragment encoding 246 bp of the acetate kinase gene of strain DSM 792 cloned by a PCR-based approach

Lin, W.R.; Peng, Y.; Lew, S.; Lee, C.C.; Hsu, J.J.; Hamel, J.F.; Demain, A.L. Purification and characterization of acetate kinase from Clostridium thermocellum (1998), Tetrahedron, 54, 15915-15925.
Organisms: Acetivibrio thermocellus
Protein: ATCC 27405
Natural substrates and products: ATP + acetate <=> ADP + acetyl phosphate
Metals and ions: Mg2+; Mn2+
KM: 135 mM for acetate (pH 7.2-8.0, 50°C)
Specific activity: 490 µmol/min/mg
Subunits: dimer (2 * 46000, homodimer, SDS-PAGE)
Molecular weight: 46000 Da (2 * 46000, homodimer, SDS-PAGE); 84000 Da (gel filtration)
pH optimum: 7.2-8
pH range: 6-10
Temperature optimum: 50 °C
Temperature range: 20-80 °C
pH stability: 5-10 (quite stable between pH 7.0 to 9.0, only 15% loss in activity at pH 10.0, inactivated rapidly outside this range)
Thermal stability: 60-80 °C (retains full activity, stable up to 60°C, loses 55% of its activity at 70°C, completely inactivated after 2 h at 80°C)
Application: industry (enzyme involved in the wasteful production of acetate during conversion of cellulose to ethanol)